RHEA:51988: (5S,6S)-epoxy-(18S)-hydroxy-(7E,9E,11Z,14Z,16E)-eicosapentaenoate + H2O = 18S-resolvin E1

Left side:
- (5S,6S)-epoxy-(18S)-hydroxy-(7E,9E,11Z,14Z,16E)-eicosapentaenoate [5(S),6(S)-epoxy-18(S)-hydroxy-(7E,9E,11Z,14Z,16E)-icosapentaenoate]: CHEBI:134661; formula C20H27O4, charge -1; SMILES CC[C@H](O)/C=C/C=C\C/C=C\C=C\C=C\[C@@H]1O[C@H]1CCCC(=O)[O-]
- H2O [water]: CHEBI:15377; formula H2O, charge 0; SMILES O
Right side:
- 18S-resolvin E1 [(18S)-resolvin E1(1−)]: CHEBI:136057; formula C20H29O5, charge -1; SMILES CC[C@H](O)/C=C/C=C\C[C@@H](O)/C=C/C=C/C=C\[C@@H](O)CCCC(=O)[O-]
Reaction SMILES (left to right): CC[C@H](O)/C=C/C=C\C/C=C\C=C\C=C\[C@@H]1O[C@H]1CCCC(=O)[O-].[H]O[H]>>CC[C@H](O)/C=C/C=C\C[C@@H](O)/C=C/C=C/C=C\[C@@H](O)CCCC(=O)[O-]
Status: approved, chemically balanced.

Enzymes curated in Swiss-Prot (5 proteins, 5 organisms):
- Homo sapiens (Human): LTA4H, Leukotriene A-4 hydrolase (P09960; physiological direction left-to-right; experimental; PMID:21206090)
- Bos taurus (Bovine): LTA4H, Leukotriene A-4 hydrolase (Q3SZH7; physiological direction left-to-right; by similarity)
- Cavia porcellus (Guinea pig): LTA4H, Leukotriene A-4 hydrolase (P19602; physiological direction left-to-right; by similarity)
- Mus musculus (Mouse): Lta4h, Leukotriene A-4 hydrolase (P24527; physiological direction left-to-right; by similarity)
- Rattus norvegicus (Rat): Lta4h, Leukotriene A-4 hydrolase (P30349; physiological direction left-to-right; by similarity)

Literature: PMID:21206090
